Pathway figure: Central role of ACE 2 in SARS-CoV-2 infection and COVID-19 severity
Paper: Environmental Determinants of Coronavirus Disease 2019 (COVID-19). Eric B. Brandt, et al. Curr Allergy Asthma Rep. 2021;21(3):15. PMC7934813, F2
Automatic matches of the figure's words to Homo sapiens gene names (unchecked): AIR, TMPRSS2, ACE2, ACE, ATR
Automatic matches of the figure's words to Mus musculus gene names (unchecked): Tmprss2, Ace2, Ace, Ang3, Ang2, Ang4, Ang5, Ang6, Atr

Caption: The central role of ACE 2 in SARS-CoV-2 infection and COVID-19 severity. Exposure to air pollutants like cigarette smoke and PM2.5 increases ACE2 expression (1) notably in upper and lower airway epithelial cells, providing more opportunities for SARS-CoV-2 binding []. SARS-CoV-2 fusion glycoproteins forming the spikes require cleaving by an endogenous protease like transmembrane protease serine type 2 (TMPRSS2) in order to optimally bind to its receptor ACE2 and be internalized for replication []. The decreased surface expression of ACE2 limits the amount of Angiotensin II that is cleaved by ACE2 into Ang1-7. This decrease in Ang1-7 signaling through its G couple receptor MAS in favor of the pro-inflammatory AngII/AT1R pathway likely contributes to COVID-19 disease pathogenesis
